Chlorophyll biosynthesis in Synechococcus sp. (strain CC9605)

Class: Porphyrin-containing compound metabolism

Member: Glutamyl-tRNA reductase, gene hemA (Syncc9605_1254), UniProt Q3AK73, EC 1.2.1.70
  (S)-4-amino-5-oxopentanoate + tRNA(Glu) + NADP(+) = L-glutamyl-tRNA(Glu) + NADPH + H(+) [RHEA:12344]
  Function: Catalyzes the NADPH-dependent reduction of glutamyl-tRNA(Glu) to glutamate 1-semialdehyde (GSA).
  Evidence for the pathway: by sequence model
Member: Porphobilinogen deaminase, gene hemC (Syncc9605_0679), UniProt Q3ALS9, EC 2.5.1.61
  4 porphobilinogen + H2O = hydroxymethylbilane + 4 NH4(+) [RHEA:13185]
  Cofactors: dipyrromethane
  Evidence for the pathway: by sequence model
Member: Glutamate-1-semialdehyde 2,1-aminomutase, gene hemL (Syncc9605_0659), UniProt Q3ALU9, EC 5.4.3.8
  (S)-4-amino-5-oxopentanoate = 5-aminolevulinate [RHEA:14265]
  Cofactors: pyridoxal 5'-phosphate
  Location: Cytoplasm
  Evidence for the pathway: by sequence model
